RHEA:46612: (5Z,8Z,11Z,14Z,17Z)-eicosapentaenoyl-CoA + cholesterol = (5Z,8Z,11Z,14Z,17Z-eicosapentaenoyl)-cholesterol + CoA

Participants:
- (5Z,8Z,11Z,14Z,17Z)-eicosapentaenoyl-CoA [(5Z,8Z,11Z,14Z,17Z)-icosapentaenoyl-CoA(4−)]: CHEBI:73862; formula C41H60N7O17P3S, charge -4; SMILES CC/C=C\C/C=C\C/C=C\C/C=C\C/C=C\CCCC(=O)SCCNC(=O)CCNC(=O)[C@H](O)C(C)(C)COP(=O)([O-])OP(=O)([O-])OC[C@H]1O[C@@H](n2cnc3c(N)ncnc32)[C@H](O)[C@@H]1OP(=O)([O-])[O-]
- cholesterol: CHEBI:16113; formula C27H46O, charge 0; SMILES CC(C)CCC[C@@H](C)[C@H]1CC[C@H]2[C@@H]3CC=C4C[C@@H](O)CC[C@]4(C)[C@H]3CC[C@]12C
- (5Z,8Z,11Z,14Z,17Z-eicosapentaenoyl)-cholesterol [cholesteryl (5Z,8Z,11Z,14Z,17Z-eicosapentaenoate)]: CHEBI:84969; formula C47H74O2, charge 0; SMILES CC/C=C\C/C=C\C/C=C\C/C=C\C/C=C\CCCC(=O)O[C@H]1CC[C@@]2(C)C(=CC[C@H]3[C@@H]4CC[C@H]([C@H](C)CCCC(C)C)[C@@]4(C)CC[C@@H]32)C1
- CoA [coenzyme A(4−)]: CHEBI:57287; formula C21H32N7O16P3S, charge -4; SMILES CC(C)(COP(=O)([O-])OP(=O)([O-])OC[C@H]1O[C@@H](n2cnc3c(N)ncnc32)[C@H](O)[C@@H]1OP(=O)([O-])[O-])[C@@H](O)C(=O)NCCC(=O)NCCS
Reaction SMILES (left to right): CC/C=C\C/C=C\C/C=C\C/C=C\C/C=C\CCCC(=O)SCCNC(=O)CCNC(=O)[C@H](O)C(C)(C)COP(=O)([O-])OP(=O)([O-])OC[C@H]1O[C@@H](N2C=NC3=C2N=CN=C3N)[C@H](O)[C@@H]1OP(=O)([O-])[O-].[H][C@@]12C/C=C3/C[C@@H](O)CC[C@]3(C)[C@@]1([H])CC[C@@]1(C)[C@@]2([H])CC[C@]1([H])[C@H](C)CCCC(C)C>>[H][C@@]12C/C=C3/C[C@@H](OC(=O)CCC/C=C\C/C=C\C/C=C\C/C=C\C/C=C\CC)CC[C@]3(C)[C@@]1([H])CC[C@@]1(C)[C@@]2([H])CC[C@]1([H])[C@H](C)CCCC(C)C.CC(C)(COP(=O)([O-])OP(=O)([O-])OC[C@H]1O[C@@H](N2C=NC3=C2N=CN=C3N)[C@H](O)[C@@H]1OP(=O)([O-])[O-])[C@@H](O)C(=O)NCCC(=O)NCCS
Status: approved, chemically balanced.
Gene Ontology function: GO:0034736 cholesterol O-acyltransferase activity
Specific form of: an acyl-CoA + cholesterol = a cholesterol ester + CoA (RHEA:17729)

Enzymes curated in Swiss-Prot (4 proteins, 4 organisms):
- Homo sapiens (Human): SOAT2, Sterol O-acyltransferase 2 (O75908; physiological direction left-to-right; experimental; PMID:11294643)
- Chlorocebus aethiops (Green monkey) (Cercopithecus aethiops): SOAT2, Sterol O-acyltransferase 2 (O77759; physiological direction left-to-right; by similarity)
- Mus musculus (Mouse): Soat2, Sterol O-acyltransferase 2 (O88908; physiological direction left-to-right; by similarity)
- Rattus norvegicus (Rat): Soat2, Sterol O-acyltransferase 2 (Q7TQM4; physiological direction left-to-right; by similarity)

Literature: PMID:11294643
